Curated chemical-gene interactions, Comparative Toxicogenomics Database
Organism: Mus musculus

The compound results in decreased expression of mRNA:
- Lcn2 (PMID 17350462)

The compound results in decreased expression of protein:
- Lcn2 (PMID 17350462)

The compound results in increased expression of mRNA:
- Tfrc (PMID 17350462)

Interactions in context:
- ferric ammonium citrate inhibits the reaction [the compound results in decreased expression of LCN2 protein] (PMID 17350462)

Compound: bathophenanthroline disulfonic acid (MeSH C017049)
